superpathway of histidine, purine, and pyrimidine biosynthesis

Organism: Escherichia coli K-12 MG1655
Source: EcoCyc 27.1

Reactions in order:
[PRPP biosynthesis]
1. D-ribose 5-phosphate + ATP => H+ + 5-phospho-α-D-ribose 1-diphosphate + AMP (EC 2.7.6.1; PRPPSYN-RXN)
   enzyme: ribose-phosphate diphosphokinase, encoded by prs (b1207); activated by Mg2+, phosphate, Mn2+; inhibited by AMP (uncompetitive), MgADP (allosteric), Ca2+ (competitive), ADP (allosteric), ADP, D-ribose; Km D-ribose 5-phosphate 190 µM, ATP 94 µM, D-ribose 5-phosphate 138 µM; evidence: experimental, PMID 2542328, 6290219, 3003529, 3009477, 7657655, 8679571, 9125530, 10954724
[L-histidine biosynthesis]
2. ATP + 5-phospho-α-D-ribose 1-diphosphate <=> 1-(5-phospho-β-D-ribosyl)-ATP + diphosphate (EC 2.4.2.17; ATPPHOSPHORIBOSYLTRANS-RXN)
   enzyme: ATP phosphoribosyltransferase, encoded by hisG (b2019); inhibited by AMP (competitive), L-histidine (allosteric), 2,4-dinitrophenol (competitive); Km ATP 800 µM, 5-phospho-α-D-ribose 1-diphosphate 110 µM; evidence: experimental, PMID 165751, 1190438, 358336, 5324392, 4881060, 4909873, 4378091, 1204631, 781521, 60234. Note: This reaction is reversible in vitro [PMID 4909873, 781521].  Dinitrophenol and AMP are both competitive inhibitors with respect to ATP [PMID 781521, 1204631].
3. 1-(5-phospho-β-D-ribosyl)-ATP + H2O => 1-(5-phospho-β-D-ribosyl)-AMP + diphosphate + H+ (EC 3.6.1.31; HISTPRATPHYD-RXN)
   enzyme: phosphoribosyl-ATP pyrophosphatase, encoded by hisI (b2026); evidence: experimental, PMID 7037745, 14342333
4. 1-(5-phospho-β-D-ribosyl)-AMP + H2O => 1-(5-phospho-β-D-ribosyl)-5-[(5-phosphoribosylamino)methylideneamino]imidazole-4-carboxamide (EC 3.5.4.19; HISTCYCLOHYD-RXN)
   enzyme: phosphoribosyl-AMP cyclohydrolase, encoded by hisI (b2026); evidence: computational, PMID 3018428
5. 1-(5-phospho-β-D-ribosyl)-5-[(5-phosphoribosylamino)methylideneamino]imidazole-4-carboxamide => phosphoribulosylformimino-AICAR-P (EC 5.3.1.16; PRIBFAICARPISOM-RXN)
   enzyme: 1-(5-phosphoribosyl)-5-[(5-phosphoribosylamino)methylideneamino]imidazole-4-carboxamide isomerase, encoded by hisA (b2024); evidence: experimental, PMID 12356303, 5324449
6. phosphoribulosylformimino-AICAR-P + L-glutamine => H+ + L-glutamate + D-erythro-imidazole-glycerol-phosphate + 5-amino-1-(5-phospho-D-ribosyl)imidazole-4-carboxamide (EC 4.3.2.10; GLUTAMIDOTRANS-RXN)
   enzyme: imidazole glycerol phosphate synthase, encoded by hisF (b2025) + hisH (b2023); inhibited by Mg2+, Mn2+; Km phosphoribulosylformimino-AICAR-P 28.1 µM, L-glutamine 240 µM; evidence: experimental, PMID 8494895. Note: The kM for ammonia in the variant reaction catalyzed by isolated HisF is 17 mM [PMID 8494895].
7. D-erythro-imidazole-glycerol-phosphate => imidazole acetol-phosphate + H2O (EC 4.2.1.19; IMIDPHOSDEHYD-RXN)
   enzyme: imidazoleglycerol-phosphate dehydratase, encoded by hisB (b2022); cofactors: Mg2+; inhibited by Zn2+, 3-amino-1,2,4-triazole (competitive), phosphate (competitive); evidence: experimental. Note: The abbreviation IGP is used commonly for imidazoleglycerol-phosphate. This is not to be confused with the IGP of the tryptophan pathway in which IGP signifies indole glycerol-phosphate.
8. imidazole acetol-phosphate + L-glutamate <=> L-histidinol-phosphate + 2-oxoglutarate (EC 2.6.1.9; HISTAMINOTRANS-RXN)
   enzyme: histidinol-phosphate aminotransferase, encoded by hisC (b2021); evidence: experimental, PMID 2999081
9. L-histidinol-phosphate + H2O => histidinol + phosphate (EC 3.1.3.15; HISTIDPHOS-RXN; location: periplasmic space (sensu Gram-negative Bacteria), cytosol)
   enzyme: L-histidinol-phosphate phosphatase, encoded by phoA (b0383); evidence: experimental, PMID 13906598
   enzyme: histidinol-phosphatase, encoded by hisB (b2022); cofactors: Mg2+; inhibited by L-histidine (competitive), histidinol (competitive); evidence: experimental, PMID 6284708
10. histidinol + NAD+ <=> H+ + histidinal + NADH (EC 1.1.1.23; HISTOLDEHYD-RXN)
   part of the overall reaction histidinol + 2 NAD+ + H2O => L-histidine + 2 NADH + 3 H+
   enzyme: histidinol dehydrogenase, encoded by hisD (b2020); cofactors: Mn2+; Km histidinol 14 µM, NAD+ 570 µM; evidence: experimental, PMID 7042909
11. histidinal + NAD+ + H2O => 2 H+ + L-histidine + NADH (EC 1.1.1.23; HISTALDEHYD-RXN)
   part of the overall reaction histidinol + 2 NAD+ + H2O => L-histidine + 2 NADH + 3 H+
   enzyme: histidinol dehydrogenase, encoded by hisD (b2020); cofactors: Mn2+; Km histidinol 14 µM, NAD+ 570 µM; evidence: experimental, PMID 7042909
[5-aminoimidazole ribonucleotide biosynthesis II]
12. 5-phospho-α-D-ribose 1-diphosphate + L-glutamine + H2O => 5-phospho-β-D-ribosylamine + diphosphate + L-glutamate (EC 2.4.2.14; PRPPAMIDOTRANS-RXN)
   enzyme: amidophosphoribosyltransferase, encoded by purF (b2312); cofactors: Mg2+; activated by GTP, GDP; inhibited by p-mercuribenzoate, 6-diazo-5-oxonorleucine, GMP (allosteric), ppGpp (competitive), feruloyl amide (competitive), GDP, AMP (competitive), IMP, iodoacetamide, L-2-amino-4-oxo-5-chloropentanoate, GMP (competitive), ppApp, ADP, XMP, AMP (allosteric); Km ammonia 8800 µM, 5-phospho-α-D-ribose 1-diphosphate 53 µM, L-glutamine 2100 µM, 5-phospho-α-D-ribose 1-diphosphate 67 µM, L-glutamine 1700 µM; evidence: experimental, PMID 372191, 7037784, 7683680, 8120039, 7532005, 7542237, 8663035, 10593947, 10713115, 26070680, 31695193, 30559427. Note: This reaction is composed of two half-reactions involving the hydrolysis of glutamine to produce glutamate and ammonia, and the amination of 5-phospho-α-D-ribose 1-diphosphate (PRPP) to produce 5-phospho-β-D-ribosyl-amine (PRA) and diphosphate.  The glutamine and ammonia-dependent activities are subject to end-product inhibiton by AMP and GMP. Inhibition was competitive with respect to PRPP, but only GMP showed cooperativity for PRPP binding. GMP was more effective as an inhibitor than AMP. When used in combination, AMP and GMP acted synergystically. The glutamine-dependent activity was oxygen-sensitive and was also inactivated by p-mercuribenzoate and iodoacetamide [PMID 372191].  The glutamine-dependent activity showed pH optima of 6.6-7.7 in phosphate buffer and 7.8-8.6 in Tris buffer. The pH optimum of 8.5 for the ammonia-dependent activity indicated that ammonia, rather than ammonium, is the substrate for PRA synthesis [PMID 372191].
13. ATP + 5-phospho-β-D-ribosylamine + glycine => H+ + ADP + phosphate + N1-(5-phospho-β-D-ribosyl)glycinamide (EC 6.3.4.13; GLYRIBONUCSYN-RXN)
   enzyme: phosphoribosylamine—glycine ligase, encoded by purD (b4005); inhibited by 5-phospho-β-D-ribosylamine (competitive), β-alanine (competitive), AMP-PCP (competitive); Km ADP 6.4 µM, phosphate 0.54 µM, N1-(5-phospho-β-D-ribosyl)glycinamide 30 µM, glycine 270 µM, 5-phospho-β-D-ribosylamine 70 µM, ATP 170 µM; evidence: experimental, PMID 2182115. Note: Enzyme activity was determined using coupled assays. In the forward direction pyruvate kinase and lactate dehydrogenase were used, and in the reverse direction hexokinase and glucose-6-phosphate dehydrogenase were used in the coupled assays. The enzyme was highly specific for glycine [PMID 2182115].  The Km values shown for ATP and ADP are for MgATP and MgADP, respectively [PMID 2182115].
14. N1-(5-phospho-β-D-ribosyl)glycinamide + formate + ATP => H+ + phosphate + N2-formyl-N1-(5-phospho-β-D-ribosyl)glycinamide + ADP (EC 6.3.1.21; GARTRANSFORMYL2-RXN)
   enzyme: phosphoribosylglycinamide formyltransferase 2, encoded by purT (b1849); cofactors: Co2+, Mn2+, Mg2+; Km formate 319 µM, N1-(5-phospho-β-D-ribosyl)glycinamide 10.1 µM; evidence: experimental, PMID 8117714. Note: The enzyme was specific for the β-isomer of 5-phospho-ribosyl-glycineamide. It was also specific for formate and ATP as formyl donor, and NTP, respectively. The kinetic parameters shown here were determined at pH 8.0 [PMID 8117714].  An equilibrium constant for the forward reaction of 2.0 +/- 0.35 x 10^6 at 25°C suggested low reversibility [PMID 8117714].  Co2+ and Mn2+ could substitute for Mg2+ [PMID 8117714].
15. ATP + N2-formyl-N1-(5-phospho-β-D-ribosyl)glycinamide + L-glutamine + H2O => H+ + ADP + phosphate + 2-(formamido)-N1-(5-phospho-β-D-ribosyl)acetamidine + L-glutamate (EC 6.3.5.3; FGAMSYN-RXN)
   enzyme: phosphoribosylformylglycinamide synthetase, encoded by purL (b2557); cofactors: Mg2+; evidence: experimental, PMID 2659070. Note: The enzyme can utilize ammonia in place of glutamine as nitrogen donor, similar to other amidotransferases. However the Km for ammonium chloride was 1.0 M at pH 8.0 and the Vmax was 2% of the Vmax for the glutamine reaction [PMID 2659070].  Glutamate was found to be a competitive inhibitor with respect to glutamine, and noncompetitive with 5'-phosphoribosyl-N-formylglycineamide (FGAR) and MgATP [PMID 2659070].
16. ATP + 2-(formamido)-N1-(5-phospho-β-D-ribosyl)acetamidine => H+ + ADP + phosphate + 5-amino-1-(5-phospho-β-D-ribosyl)imidazole (EC 6.3.3.1; AIRS-RXN)
   enzyme: phosphoribosylformylglycinamide cyclo-ligase, encoded by purM (b2499); cofactors: K+, Mg2+; inhibited by 5-amino-1-(5-phospho-β-D-ribosyl)imidazole, phosphate, ADP (competitive), ADP; Km ATP 73 µM, ATP 65 µM, 2-(formamido)-N1-(5-phospho-β-D-ribosyl)acetamidine 27 µM; evidence: experimental, PMID 3530323. Note: The Km for ATP shown here is for MgATP [PMID 3530323].
[inosine-5'-phosphate biosynthesis I]
17. 5-amino-1-(5-phospho-β-D-ribosyl)imidazole + ATP + hydrogen carbonate => 2 H+ + N5-carboxyaminoimidazole ribonucleotide + ADP + phosphate (EC 6.3.4.18; RXN0-742)
   enzyme: 5-(carboxyamino)imidazole ribonucleotide synthase, encoded by purK (b0522); Km 5-amino-1-(5-phospho-β-D-ribosyl)imidazole 66 µM, ATP 48 µM; kcat ATP 5.9 /s; evidence: experimental, PMID 8117684. Note: PurK catalyzed production of N5-carboxyaminoimidazole ribonucleotide, ADP, and phosphate from 5-amino-1-(5-phospho-D-ribosyl)imidazole, bicarbonate and ATP was monitored using a pyruvate kinase/lactate dehydrogenase coupled assay in which NADH consumption was followed spectrophotometrically [PMID 8117684].
18. N5-carboxyaminoimidazole ribonucleotide => 5-amino-1-(5-phospho-D-ribosyl)imidazole-4-carboxylate (EC 5.4.99.18; RXN0-743)
   enzyme: N5-carboxyaminoimidazole ribonucleotide mutase, encoded by purE (b0523); inhibited by 4-nitro-5-aminoimidazole ribonucleotide; Km 5-amino-1-(5-phospho-D-ribosyl)imidazole-4-carboxylate 22.6 µM; kcat 5-amino-1-(5-phospho-D-ribosyl)imidazole-4-carboxylate 15.6 /s, N5-carboxyaminoimidazole ribonucleotide 15.5 /s; evidence: experimental, PMID 8117684, 10074353. Note: The reverse reaction converting AIR to N5-CAIR has been studied in vitro. The physiological substrate N5-CAIR is an unstable intermediate produced by PurK [PMID 8117684, 10074353].
19. ATP + 5-amino-1-(5-phospho-D-ribosyl)imidazole-4-carboxylate + L-aspartate => H+ + ADP + phosphate + 5'-phosphoribosyl-4-(N-succinocarboxamide)-5-aminoimidazole (EC 6.3.2.6; SAICARSYN-RXN)
   enzyme: phosphoribosylaminoimidazole-succinocarboxamide synthase, encoded by purC (b2476); inhibited by maleate (competitive), IMP (competitive); Km 5-amino-1-(5-phospho-D-ribosyl)imidazole-4-carboxylate 36 µM, L-aspartate 1300 µM, ATP 40 µM; evidence: experimental, PMID 1534690. Note: For native PurC either a coupled assay utilizing pyruvate kinase/lactate dehydrogenase with monitoring the change in absorbance at 340 nm was used, or an assay utilizing radiolabeled aspartate was used. The Km value for ATP is for Mg-ATP [PMID 1534690].  For the recombinant, hexahistidine-tagged enzyme, IMP was a competitive inhibitor with respect to 5-amino-1-(5-phospho-D-ribosyl)imidazole-4-carboxylate (CAIR), and maleate was a competitive inhibitor with respect to aspartate [PMID 15641804].
20. 5'-phosphoribosyl-4-(N-succinocarboxamide)-5-aminoimidazole => fumarate + 5-amino-1-(5-phospho-D-ribosyl)imidazole-4-carboxamide (EC 4.3.2.2; AICARSYN-RXN)
   enzyme: 5'-phosphoribosyl-4-(N-succinocarboxamide)-5-aminoimidazole lyase, encoded by purB (b1131); evidence: author statement, computational, PMID 17531264, 15182182. Note: 5'-phosphoribosyl-4-(N-succinocarboxamide)-5-aminoimidazole lyase activity has been demonstrated for the PurB homolog in Bacillus subtilis [PMID 15182182].
21. an N10-formyl-tetrahydrofolate + 5-amino-1-(5-phospho-D-ribosyl)imidazole-4-carboxamide <=> a tetrahydrofolate-glutamate + 5-formamido-1-(5-phospho-D-ribosyl)-imidazole-4-carboxamide (EC 2.1.2.3; AICARTRANSFORM-RXN)
   enzyme: AICAR transformylase, encoded by purH (b4006); evidence: experimental, PMID 2687276. Note: Plasmids carrying an ORF encoding AICAR transformylase complemented E. coli mutant cells defective in this activity, as well as Salmonella enterica subsp. enterica serovar Typhimurium cells lacking IMP cyclohydrolase activity [PMID 2687276].
22. 5-formamido-1-(5-phospho-D-ribosyl)-imidazole-4-carboxamide <=> IMP + H2O (EC 3.5.4.10; IMPCYCLOHYDROLASE-RXN)
   enzyme: IMP cyclohydrolase, encoded by purH (b4006); evidence: experimental, PMID 2687276. Note: Plasmids carrying an ORF encoding AICAR transformylase complemented E. coli mutant cells defective in this activity, as well as Salmonella enterica subsp. enterica serovar Typhimurium cells lacking IMP cyclohydrolase activity [PMID 2687276].
[adenosine ribonucleotides de novo biosynthesis]
23. L-aspartate + IMP + GTP => 2 H+ + adenylo-succinate + phosphate + GDP (EC 6.3.4.4; ADENYLOSUCCINATE-SYNTHASE-RXN)
   enzyme: adenylosuccinate synthetase, encoded by purA (b4177); cofactors: Mg2+; inhibited by Zn2+, ppGpp (competitive), ppGp (competitive); Km GTP 11 µM, GTP 22 µM, GTP 26 µM, GTP 38 µM, GTP 53.5 µM, GTP 190 µM, IMP 20 µM, IMP 21 µM, IMP 24 µM, IMP 27.8 µM, IMP 28 µM, IMP 47 µM, IMP 54 µM, IMP 59.6 µM, IMP 66 µM, IMP 70 µM, L-aspartate 10 µM, L-aspartate 230 µM, L-aspartate 191 µM, IMP 24.3 µM, GTP 22.1 µM; kcat GTP 0.096 /s, GTP 0.96 /s, GTP 1.4 /s, GTP 1.59 /s, GTP 2.94 /s, IMP 1 /s; evidence: experimental, PMID 6117328, 3038024, 2108156, 2061308, 1733940, 8179335, 7929056, 7768911, 7797548, 9202000, 16981730. Note: Early kinetic and enzyme inhibition studies were done with enzyme purified from E. coli B, e.g. [PMID 14002128, 4896485, 372184]. Nuclotides such as GDP, GMP, AMP, and dGMP act as competitive inhibitors with respect to GTP, but non-competitive inhibition with IMP and aspartate. In contrast, adenylosuccinate was a competitive inhibitor with respect to IMP.  Inhibition by ppGpp and ppGp is noncompetitive with respect to GTP and competitive with respect to IMP [PMID 6117328].
24. adenylo-succinate => fumarate + AMP (EC 4.3.2.2; AMPSYN-RXN)
   enzyme: adenylosuccinate lyase, encoded by purB (b1131); Km adenylo-succinate 3.7 µM; evidence: experimental, PMID 8969519
25. AMP + ATP <=> 2 ADP (EC 2.7.4.3; ADENYL-KIN-RXN)
   enzyme: adenylate kinase, encoded by adk (b0474); cofactors: Mg2+; activated by Mg2+; inhibited by PTSH-PHOSPHORYLATED (allosteric), 5',5'''-diadenosine pentaphosphate, Bz2ATP (competitive); Km AMP 46.8 µM, ATP 63 µM, AMP 38 µM, ATP 46 µM, ADP 92 µM; kcat ATP 360 /s; evidence: experimental, PMID 6259132, 6311616, 6313692, 6086608, 3016722, 3027060, 2844237, 2542263, 2223775, 2223776, 1748642, 8955362, 19029291, 22963267, 28634232, 28715177, 31097595. Note: The enzyme was first purified from E. coli B [PMID 4570468, 231655, 6277367].   AMP was thought to competitively inhibit adenylate kinase activity [PMID 8955362], but later experiments showed that the effect was due to activation by Mg2+, which is required to bind before AMP [PMID 19029291].
[adenosine deoxyribonucleotides de novo biosynthesis II]
26. ADP + a reduced thioredoxin => dADP + an oxidized thioredoxin + H2O (EC 1.17.4.1; ADPREDUCT-RXN)
   enzyme: ADP reductase, encoded by nrdB (b2235) + nrdA (b2234); evidence: experimental, PMID 357894. Note: Glutaredoxin may substitute for thioredoxin in the reaction.  The reduction of ADP by purified enzyme from Escherichia coli strain KK546 has been shown using a coupled spectrophotometric assay in which the oxidation of NADPH was measured [PMID 357894].
27. ADP + a reduced NrdH glutaredoxin-like protein => dADP + an oxidized NrdH glutaredoxin-like protein + H2O (EC 1.17.4.1; RXN0-747)
   enzyme: 2'-deoxyadenosine 5'-diphosphate:oxidized NrdH glutaredoxin-like protein oxidoreductase, encoded by nrdF (b2676) + nrdE (b2675); evidence: computational, experimental, PMID 7809142, 16771665
28. dADP + ATP => dATP + ADP (EC 2.7.4.6; DADPKIN-RXN)
   enzyme: dADP kinase, encoded by ndk (b2518); evidence: computational, PMID 4364654. Note: This reaction was demonstrated using enzyme purified from Salmonella enterica serovar Typhimurium (Salmonella typhimurium) [PMID 4364654].
   follows step 26
29. formate + ATP + H+ => CO2 + dATP + H2O (EC 1.1.98.6; RXN0-745)
   enzyme: ATP reductase, encoded by nrdD (b4238); activated by dGTP; inhibited by dATP, dTTP; Km ATP 4000 µM; evidence: experimental, PMID 7929317
[guanosine ribonucleotides de novo biosynthesis]
30. H2O + NAD+ + IMP <=> H+ + NADH + XMP (EC 1.1.1.205; IMP-DEHYDROG-RXN)
   enzyme: inosine 5'-monophosphate dehydrogenase, encoded by guaB (b2508); activated by Rb+, ammonium, K+, Cs+; inhibited by ppGpp (competitive), GMP (competitive), 4-hydroxybenzaldehyde (uncompetitive), ribavirin-5'-monophosphate, ATP, XMP (competitive), 3-deaza-GMP, nitric oxide; Km IMP 21 µM, NAD+ 210 µM, IMP 61 µM, NAD+ 2000 µM, IMP 14 µM, IMP 11.1 µM, NAD+ 330 µM; kcat IMP 0.97 /s, IMP 13 /s; evidence: experimental, PMID 1103737, 2866193, 44191, 4901353, 4938039, 4309153, 4354743, 6108211, 6112982, 6117328, 8555204, 9341229, 9718319, 10683258, 10933797, 12213477, 12639549, 31532038, 32133408. Note: IMP dehydrogenase is activated by certain monovalent cations. K+ is the most effective activator, followed by Rb+ and NH4+. Cs+ is the least effective activator. This K+ activation is competitively inhibited by Li+, Na+, Ca2+ and Mg2+. Li+ is a noncompetitive inhibitor with respect to IMP and a competitive inhibitor with respect to NAD. [PMID 10683258]   A variety of purine nucleotides are competitive inhibitors; their Ki vaules were determined in [PMID 4309153]. NAD+ is inhibitory at concentrations above 4 mM [PMID 9341229].  Results in [PMID 1033766] were obtained with enzyme purified from E. coli B.
31. H2O + L-glutamine + XMP + ATP => 2 H+ + L-glutamate + GMP + diphosphate + AMP (EC 6.3.5.2; GMP-SYN-GLUT-RXN)
   enzyme: xanthosine-5'-phosphate:L-glutamine amido-ligase (AMP-forming), encoded by guaA (b2507); cofactors: Mg2+; inhibited by acivicin, N2-hydroxyguanosine 5'-monophosphate (competitive), psicofuranine (irreversible), 3-bromopyruvate, tris, p-chloromercuribenzoate, diphosphate (competitive), 6-diazo-5-oxonorleucine (irreversible), 5,5'-dithio-bis-2-nitrobenzoate; Km L-glutamine 1600 µM, XMP 53 µM, XMP 14 µM; kcat XMP 23 /s, L-glutamine 7.5 /s, L-glutamine 13.7 /s; evidence: experimental, PMID 9890911, 23841499, 24434004. Note: Early assays of the enzymatic activity (e.g. [PMID 4613384, 189701, 235520, 18463, 164459, 4560421, 3907701]) were performed with enzyme purified from E. coli B 96, a purine-requiring derivative of E. coli B.
32. GMP + ATP <=> GDP + ADP (EC 2.7.4.8; GUANYL-KIN-RXN)
   enzyme: guanylate kinase, encoded by gmk (b3648); cofactors: Mg2+; activated by ammonium, K+; inhibited by dXMP, IMP, dGTP (competitive), GTP (competitive), guanosine (competitive), AMP, GDP (competitive); evidence: experimental, PMID 8390989. Note: The data from [PMID 5333666] are for E. coli B. Some assays described in this publication utilized dGMP as substrate.  Guanylate kinase from E. coli K-12 showed a positive cooperativity for GDP synthesis, with a sigmoidal response to GMP concentration [PMID 8390989]. However, later work did not show cooperativity toward GMP [PMID 16140325].
33. GDP + ATP => GTP + ADP (EC 2.7.4.6; GDPKIN-RXN)
   enzyme: GDP kinase, encoded by ndk (b2518); evidence: experimental, PMID 214126
   enzyme: GDP kinase, encoded by adk (b0474); evidence: experimental, PMID 8650159, 23376345
[guanosine deoxyribonucleotides de novo biosynthesis II]
34. GDP + a reduced thioredoxin => dGDP + an oxidized thioredoxin + H2O (EC 1.17.4.1; GDPREDUCT-RXN)
   enzyme: GDP reductase, encoded by nrdB (b2235) + nrdA (b2234); evidence: experimental, PMID 357894. Note: Glutaredoxin may substitute for thioredoxin in the reaction.  The reduction of GDP by purified enzyme from Escherichia coli strain KK546 has been shown using a coupled spectrophotometric assay in which the oxidation of NADPH was measured [PMID 357894].
35. GDP + a reduced NrdH glutaredoxin-like protein => dGDP + an oxidized NrdH glutaredoxin-like protein + H2O (EC 1.17.4.1; RXN0-748)
   enzyme: 2'-deoxyguanosine 5'-diphosphate:oxidized NrdH glutaredoxin-like protein oxidoreductase, encoded by nrdF (b2676) + nrdE (b2675); evidence: computational, experimental, PMID 7809142, 16771665
36. dGDP + ATP => dGTP + ADP (EC 2.7.4.6; DGDPKIN-RXN)
   enzyme: dGDP kinase, encoded by adk (b0474); evidence: experimental, PMID 8650159
   enzyme: dGDP kinase, encoded by ndk (b2518); evidence: computational, PMID 4364654. Note: This reaction was demonstrated using enzyme purified from Salmonella enterica serovar Typhimurium (Salmonella typhimurium) [PMID 4364654].
   follows step 34
37. formate + GTP + H+ => dGTP + CO2 + H2O (EC 1.1.98.6; RXN0-746)
   enzyme: GTP reductase, encoded by nrdD (b4238); activated by dTTP; inhibited by dATP; Km GTP 400 µM; evidence: experimental, PMID 7929317, 7568012
[UMP biosynthesis I]
38. 2 ATP + L-glutamine + hydrogen carbonate + H2O => 2 H+ + carbamoyl phosphate + L-glutamate + phosphate + 2 ADP (EC 6.3.5.5; CARBPSYN-RXN)
   enzyme: carbamoyl phosphate synthetase, encoded by carA (b0032) + carB (b0033); cofactors: Mg2+; activated by ammonium (allosteric), L-ornithine (allosteric), K+, IMP (allosteric); inhibited by acivicin, L-azaserine, L-2-amino-4-oxo-5-chloropentanoate, cyanate (competitive), 6-diazo-5-oxonorleucine, UMP (allosteric), 6-diazo-5-oxo-norvaline; Km ATP 10 µM, ADP 101 µM, ATP 320 µM, ATP 29 µM, ATP 44 µM, ATP 240 µM, ATP 430 µM, ATP 440 µM, L-glutamine 120 µM, hydrogen carbonate 1330 µM, ADP 130 µM, L-glutamine 150 µM, hydrogen carbonate 640 µM; kcat L-glutamine 4 /s, L-glutamine 2.2 /s, ATP 3.6 /s, ATP 4.04 /s, ATP 4.79 /s; evidence: experimental, PMID 215204, 229896, 223631, 6996701, 1737023, 5332549, 5319709, 3525565, 2186028, 1868065, 1531767, 1459243, 8095404. Note: Much of the early biochemical work was done with enzyme purified from E. coli B, e.g. [PMID 14301456, 5326356, 5339549, 5339550, 5339592, 4875281, 4884140, 4895023, 4903882, 4944634, 5003988, 4552049, 4568602, 4361273, 4574650, 4358554, 4358555, 4361832, 235545, 240389, 241076, 184454, 189805, 189806, 202598, 203588, 6243640, 6248548, 6754720].  In addition to the Mg2+ needed to complex with the nucleotide substrate, free Mg2+ is an absolute requirement for activity. Other ions also bind at the divalent cation site and the nucleotide site [PMID 229896].  In vitro, the enzyme also catalyzed ATP synthesis from carbamoyl-phosphate and ADP in the reverse direction [PMID 1737023]. High concentrations of ammonium enable catalytic activity in the absence of glutamine [PMID 3525565].  Representative kinetic data shown in the table on this page are for the following activities of the carbamoyl phosphate synthetase complex (assay conditions varied): glutamine-dependent ATPase reaction [PMID 14718657, 20187643, 18458150, 17209549, 1737023, 15081891, 9361005, 15876373], bicarbonate-dependent ATPase reaction [PMID 1737023], ATP synthesis reaction [PMID 20187643, 12244118] and glutaminase reaction [PMID 20187643]. For example, the kinetic parameters given in [PMID 20187643] are as follows: for the glutamine-dependent ATPase activity the Km for ATP was 0.24 mM and the kcat was 3.60 s^-1; for the bicarbonate-dependent ATPase activity (measured in the absence of glutamine) the Km for ATP was 0.051 mM and the kcat was 0.170 s^-1; for glutaminase activity the Km for glutamine was 0.15 mM and the kcat was 2.20 s^-1; and for ATP synthesis from ADP and carbamoyl phosphate the Km for ADP was 0.13 mM and the kcat was 0.13 s^-1.  The glutaminase activity showed two pH optima at 4.3 and 9.3 [PMID 8095404].  Ornithine activates the overall reaction by decreasing the apparent Km for MgATP, while UMP inhibits the reaction by increasing the apparent Km for MgATP [PMID 1531767].
39. L-aspartate + carbamoyl phosphate => H+ + N-carbamoyl-L-aspartate + phosphate (EC 2.1.3.2; ASPCARBTRANS-RXN)
   enzyme: aspartate carbamoyltransferase, encoded by pyrI (b4244) + pyrB (b4245); activated by ATP (allosteric); inhibited by succinate (competitive), N-(phosphonacetyl)-L-aspartate (competitive), CTP (allosteric); evidence: experimental, PMID 5333198, 5320387, 13897943, 5338508, 4926546. Note: UTP potentiates inhibition by CTP [PMID 2643106, 1939236, 6302686]. The inhibitor CTP and the activator ATP do not simply act in inverse ways on the same equilibrium [PMID 1908015].  The enzyme binds Zn2+ tightly, but the ion does not appear to be required for catalytic activity [PMID 4926546].  Mutant analysis indicated that aspartate and carbamyl phosphate homotropic co-operativity are separable and that CTP inhibition can be partially decoupled from ATP activation [PMID 6350607].
40. H+ + N-carbamoyl-L-aspartate <=> (S)-dihydroorotate + H2O (EC 3.5.2.3; DIHYDROOROT-RXN)
   enzyme: dihydroorotase, encoded by pyrC (b1062); cofactors: Zn2+; Km (S)-dihydroorotate 80 µM, N-carbamoyl-L-aspartate 1700 µM, N-carbamoyl-L-aspartate 470 µM, (S)-dihydroorotate 75.6 µM; kcat N-carbamoyl-L-aspartate 160 /s, (S)-dihydroorotate 100 /s, (S)-dihydroorotate 127 /s; evidence: experimental, PMID 16213543, 6142052, 2871020, 1671037, 8811890, 11570854, 15610022, 17711307. Note: The kcat/Km of the reaction in the direction of dihydroorotate formation is 1 x 10^5 M^-1 s^-1, and in the direction of carbamoyl aspartate formation is 1.2 x 10^6 M^-1 s^-1. pH-rate profiles show that the enzyme must be in a protonated state for optimal dihydroorotate formation, and in an unprotonated state for optimal dihydroorotate hydrolysis [PMID 15610022].
41. an electron-transfer-related quinone + (S)-dihydroorotate [in] => an electron-transfer-related quinol + orotate [in] (EC 1.3.5.2; DIHYDROOROTATE-DEHYDROGENASE-RXN; location: inner membrane (sensu Gram-negative Bacteria))
   enzyme: dihydroorotate dehydrogenase, encoded by pyrD (b0945); cofactors: FMN; inhibited by orotate (competitive); evidence: experimental, PMID 2992959, 10074342, 11284694, 11437361, 15174861, 19530672, 14197872. Note: The first half reaction (flavin reduction) is essentially irreversible [PMID 10074342].
42. 5-phospho-α-D-ribose 1-diphosphate + orotate <=> orotidine 5'-phosphate + diphosphate (EC 2.4.2.10; OROPRIBTRANS-RXN)
   enzyme: orotate phosphoribosyltransferase, encoded by pyrE (b3642); cofactors: Mg2+; Km 5-phospho-α-D-ribose 1-diphosphate 40 µM, orotate 30 µM, diphosphate 13 µM, orotidine 5'-phosphate 3.6 µM; evidence: experimental, PMID 361403, 9222315, 6349999, 6389507, 2419315
43. H+ + orotidine 5'-phosphate => CO2 + UMP (EC 4.1.1.23; OROTPDECARB-RXN)
   enzyme: orotidine-5'-phosphate decarboxylase, encoded by pyrF (b1281); inhibited by 6-phosphonouridine 5'-monophosphate (competitive); Km orotidine 5'-phosphate 1 µM, orotidine 5'-phosphate 6 µM; kcat orotidine 5'-phosphate 2 /s; evidence: experimental, PMID 6355062, 2956254
[UTP and CTP de novo biosynthesis]
44. ATP + UMP => ADP + UDP (EC 2.7.4.22, 2.7.4.14; RXN-12002)
   enzyme: UMP kinase, encoded by pyrH (b0171); activated by GTP (allosteric); inhibited by UTP (competitive); Km UMP 50 µM, ATP 120 µM; evidence: experimental, PMID 7711027, 9457846, 15857829, 18945668, 19071117. Note: Enzymatic activity in the reverse direction is low in vitro (3 U/mg vs. 155 U/mg in the forward direction) [PMID 7711027].
45. UDP + ATP => UTP + ADP (EC 2.7.4.6; UDPKIN-RXN)
   enzyme: UDP kinase, encoded by ndk (b2518); evidence: experimental, PMID 214126
   enzyme: UDP kinase, encoded by adk (b0474); inhibited by AMP; evidence: experimental, PMID 8650159
46. ATP + UTP + L-glutamine + H2O => 2 H+ + ADP + phosphate + CTP + L-glutamate (EC 6.3.4.2; CTPSYN-RXN)
   enzyme: CTP synthetase, encoded by pyrG (b2780); cofactors: Mg2+; activated by GTP (allosteric); inhibited by L-glutamate-5-semialdehyde (mixed), 2-thiouridine 5'-triphosphate (competitive), CTP (competitive), NADPH, gemcitabine 5'-triphosphate (competitive), GTP (allosteric), NADH, thiourea dioxide (irreversible), L-glutamate-5-semialdehyde; Km ammonia 2000 µM, L-glutamine 300 µM, L-glutamine 320 µM, ammonia 2080 µM, L-glutamine 240 µM, ammonia 1700 µM, ammonia 2150 µM, ammonia 27000 µM, L-glutamine 354 µM, ATP 116 µM, UTP 71 µM, L-glutamine 170 µM; kcat ammonia 13 /s, L-glutamine 6.6 /s, ammonia 9.4 /s, L-glutamine 5.4 /s, ammonia 7.8 /s, ammonia 9.5 /s, UTP 5.1 /s, ATP 12.8 /s, L-glutamine 6.1 /s, UTP 5 /s, UTP 13.7 /s; evidence: experimental, PMID 2933396, 2532543, 6751817, 3514618, 3298209, 1303749, 7779798, 11336655, 12383057, 12752439, 15158730, 15511226, 16216072, 16427816, 18003612, 25030911, 8385490, 27571563, 27643605, 29501573. Note: Early assays of the enzymatic activity (e.g. [PMID 13367044, 13692169, 4862983, 5256410, 5411547, 4940761, 4940762, 4550559, 4550560, 6349684]) were performed with enzyme purified from E. coli B.  Kinetic parameters of the enzyme differ depending on the presence or absence of GTP. Parameters measured in the presence of 0.2 mM GTP are shown here [PMID 2532543]. It was later shown that GTP begins to act as an allosteric inhibitor at concentrations above 0.15 mM, inhibiting both glutamine- and ammonia-dependent CTP synthesis, but not the intrinsic glutaminase activity [PMID 15158730]. Kinetic constants, including Hill coefficients and EC/IC50 for CTP and GTP, have been measured using an optimized assay [PMID 27571563].

Genes (44): prs, hisG, hisI, hisA, hisF, hisH, hisB, hisC, phoA, hisD, purF, purD, purT, purL, purM, purK, purE, purC, purB, purH, purA, adk, nrdB, nrdA, nrdF, nrdE, ndk, nrdD, guaB, guaA, gmk, carA, carB, pyrI, pyrB, pyrC, pyrD, pyrE, pyrF, pyrH, pyrG, trxC, trxA, nrdH

Identifier: PRPP-PWY
Sub-pathways: superpathway of pyrimidine ribonucleotides de novo biosynthesis; PRPP biosynthesis; superpathway of purine nucleotides de novo biosynthesis II; L-histidine biosynthesis

Summary:
About This Superpathway: What is the Connection Between the Biosynthesis of Histidine and Nucleotides?

Pyrimidine, purine, and pyridine nucleotide synthesis all require phosphoribosylpyrophosphate (PRPP) as a precursor. PRPP is utilized by both the de novo pathways and the auxiliary or salvage pathways by which endogenously formed or exogenously added pyrimidine, purine, or pyridine bases are converted to the corresponding ribonucleoside monophosphates by phosphoribosyltransferases. PRPP is also used in the histidine and tryptophan biosynthesis pathways. PRPP thus may be regarded as a precursor for the synthesis of nucleic acids, proteins, and for the NAD(P) coenzymes. The formation of PRPP therefore is subjected to strict metabolic control. [PMID 3009477]

It is noteworthy that histidine biosynthesis consumes adenylate in the form of ATP and removes atoms from the purine moiety. Thus adenylate is destroyed.

Histidine biosynthesis has been most thoroughly studied in Salmonella, though several studies from E. coli and Klebsiella support the interaction between the his and pur pathways:

The byproduct of the HisHF reaction is 5-amino-1-(5-phospho-D-ribosyl)imidazole-4-carboxamide (AICAR), a late purine biosynthetic intermediate that in two steps is converted to IMP. In two more reaction steps, AMP is regenerated.

Mutational, nutritional, inhibitor, biochemical and transcriptomic analyses indicatiing the benefit of histidine pathway-derived AICAR's conversion to ATP. Growth of many histidine auxotrophs of Salmonella can also be rescued by adenine; such mutations have been found in the third (HisI), fourth (HisA), fifth (HisH, HisF), sixth and eighth (HisB) and seventh (HisC) reactions. [PMID 14400144, 14400143, 387516]. These mutations are not polar since the first two steps of histidine bioynthesis (sequential formation of PR-ATP and hydrolysis of this product to PR-AMP and PPi) appear to be required for adenylate sequestration within the truncated pathway.

Growth of a leaky hisF mutant of E. coli B/r lacking HisHF activity is rescued by adenine; growth on this supplement results in his operon over-expression [PMID 13977022, 13977021].

Addition of acivicin, a specific HisHF inhibitor (Ki =140 nM), to growing E. coli [PMID 11344143] causes both his operon and purA derepression. Acivicin inhibition is prevented by medium supplementation with histidine or over-expression of hisHAFI. This gene expression profiling study of the E. coli response to the HisHF (reaction 5) inhibitor indicates that the purine branch point enzyme mRNA (purA) is highly over-expressed in contrast with all other pur and gua mRNAs [PMID 11344143]; PurA protein pulls the branch point intermediate IMP towards ATP, rather than GTP, synthesis [PMID 11344143]. 

Analysis of Salmonella hisF mutants indicates that chemotaxis is defective and ATP is depleted when cells are starved for histidine; supplementation with adenine corrects both consequences of the mutation [PMID 8250574, 6806290, 7002904].

Klebsiella pneumoniae hisB, hisC and hisD mutants produce only 50% of the the key nitrogen fixing enzyme, nitrogenase, when grown on limiting amounts of histidine; a hisA mutant under the same condition produces only 5% of the wild type nitrogenase, leading to a nitrogen fixation defect. In the hisA strain, ATP levels fell by 90%. Addition of adenine restores nitrogenase and ATP levels to those of the wild type. [PMID 3275613, 16453412]

Addition of 2-thiazolealanine, a false feedback inhibitor of the 1st enzyme (HisG), lowers flux through the pathway truncated by mutation and corrects defects in Klebsiella [PMID 3275613], Salmonella [PMID 387516] and E. coli [PMID 13977022] by preventing an adenylate drain when the pathway is compromised by histidine biosynthetic mutations.
